Curated chemical-gene interactions, Comparative Toxicogenomics Database
Organism: Rattus norvegicus

Interactions in context:
- the compound analog promotes the reaction [UGT1A1 protein results in increased glucuronidation of Bilirubin] (PMID 17599282)

Compound: Coumarins (MeSH D003374)
